Fatty Acid Metabolism in Sinorhizobium meliloti 1021
Subsystem of OptFlux repository model iHZ565, a genome-scale metabolic model of Sinorhizobium meliloti 1021. It holds 29 reactions and 16 genes.

1. fatty-acid--CoA ligase (hexadecanoate), EC 6.2.1.3
   ATP + CoA + Hexadecanoate (n-C16:0) ⇌ AMP + Palmitoyl-CoA (n-C16:0CoA) + Diphosphate  (cytosol)
   Genes: SMc02162

2. acyl-CoA dehydrogenase (hexadecanoyl-CoA), EC 1.3.99.3
   FAD + Palmitoyl-CoA (n-C16:0CoA) → FADH2 + trans-Hexadec-2-enoyl-CoA  (cytosol)
   Genes: SMc01639

3. 3-hydroxyacyl-CoA dehydratase (3-hydroxyhexadecanoyl-CoA), EC 4.2.1.17
   (S)-3-Hydroxyhexadecanoyl-CoA ⇌ H2O + trans-Hexadec-2-enoyl-CoA  (cytosol)
   Genes: (SM_b20752) or (SM_b21633) or (SMa1408) or (SMc00976) or (SMc01153) or (SMc01669) or (SMc01806) or (SMc04398) or (SMc02227)

4. acyl-CoA dehydrogenase (decanoyl-CoA), EC 1.3.99.3
   Decanoyl-CoA(n-C10:0CoA) + FAD ⇌ trans-Dec-2-enoyl-CoA + FADH2  (cytosol)
   Genes: SMc01639

5. 3-hydroxyacyl-CoA dehydratase (3-hydroxydecanoyl-CoA), EC 4.2.1.17
   (S)-3-Hydroxydecanoyl-CoA ⇌ trans-Dec-2-enoyl-CoA + H2O  (cytosol)
   Genes: (SM_b20752) or (SM_b21633) or (SMa1408) or (SMc00976) or (SMc01153) or (SMc01669) or (SMc01806) or (SMc04398) or (SMc02227)

6. 3-hydroxyacyl-CoA dehydrogenase (3-oxotetradecanoyl-CoA), EC 1.1.1.35
   (S)-3-Hydroxytetradecanoyl-CoA + NAD+ ⇌ 3-Oxotetradecanoyl-CoA + H+ + NADH  (cytosol)
   Genes: SMc02227

7. acetyl-CoA C-acyltransferase (dodecanoyl-CoA), EC 2.3.1.16
   Acetyl-CoA + Dodecanoyl-CoA(n-C12:0CoA) ⇌ 3-Oxotetradecanoyl-CoA + CoA  (cytosol)
   Genes: SM_b20589

8. acetyl-CoA C-acyltransferase (hexanoyl-CoA), EC 2.3.1.16
   Acetyl-CoA + Hexanoyl-CoA(n-C6:0CoA) ⇌ 3-Oxooctanoyl-CoA + CoA  (cytosol)
   Genes: SM_b20589

9. 3-hydroxyacyl-CoA dehydrogenase (3-oxooctanoyl-CoA), EC 1.1.1.35
   (S)-3-Hydroxyoctanoyl-CoA + NAD+ ⇌ 3-Oxooctanoyl-CoA + H+ + NADH  (cytosol)
   Genes: SMc02227

10. 3-hydroxyacyl-CoA dehydratase (3-hydroxyhexanoyl-CoA), EC 4.2.1.17
   (S)-3-Hydroxyhexanoyl-CoA ⇌ H2O + trans-Hex-2-enoyl-CoA  (cytosol)
   Genes: (SM_b20752) or (SM_b21633) or (SMa1408) or (SMc00976) or (SMc01153) or (SMc01669) or (SMc01806) or (SMc04398) or (SMc02227)

11. acyl-CoA dehydrogenase (hexanoyl-CoA), EC 1.3.99.3
   FAD + Hexanoyl-CoA(n-C6:0CoA) ⇌ FADH2 + trans-Hex-2-enoyl-CoA  (cytosol)
   Genes: SMc01639

12. acetyl-CoA C-acyltransferase (decanoyl-CoA), EC 2.3.1.16
   Acetyl-CoA + Decanoyl-CoA(n-C10:0CoA) ⇌ 3-Oxododecanoyl-CoA + CoA  (cytosol)
   Genes: SM_b20589

13. 3-hydroxyacyl-CoA dehydrogenase (3-oxododecanoyl-CoA), EC 1.1.1.35
   (S)-3-Hydroxydodecanoyl-CoA + NAD+ ⇌ 3-Oxododecanoyl-CoA + H+ + NADH  (cytosol)
   Genes: SMc02227

14. acetyl-CoA C-acyltransferase (butanoyl-CoA), EC 2.3.1.16
   Acetyl-CoA + Butanoyl-CoA ⇌ 3-Oxohexanoyl-CoA + CoA  (cytosol)
   Genes: (SM_b20589) or (((SMa1450) or (SMc00262) or (SMc02228)) and (SMc03879))

15. 3-hydroxyacyl-CoA dehydrogenase (3-oxohexanoyl-CoA), EC 1.1.1.35
   (S)-3-Hydroxyhexanoyl-CoA + NAD+ ⇌ 3-Oxohexanoyl-CoA + H+ + NADH  (cytosol)
   Genes: SMc02227

16. acyl-CoA dehydrogenase (dodecanoyl-CoA), EC 1.3.99.3
   Dodecanoyl-CoA(n-C12:0CoA) + FAD ⇌ trans-Dodec-2-enoyl-CoA + FADH2  (cytosol)
   Genes: SMc01639

17. 3-hydroxyacyl-CoA dehydratase (3-hydroxydodecanoyl-CoA), EC 4.2.1.17
   (S)-3-Hydroxydodecanoyl-CoA ⇌ trans-Dodec-2-enoyl-CoA + H2O  (cytosol)
   Genes: (SM_b20752) or (SM_b21633) or (SMa1408) or (SMc00976) or (SMc01153) or (SMc01669) or (SMc01806) or (SMc04398) or (SMc02227)

18. acetyl-CoA C-acetyltransferase, EC 2.3.1.9
   2 Acetyl-CoA ⇌ Acetoacetyl-CoA + CoA  (cytosol)
   Genes: ((SMa1450) or (SMc00262) or (SMc02228)) and (SMc03879)

19. 3-hydroxyacyl-CoA dehydrogenase (acetoacetyl-CoA), EC 1.1.1.35
   Acetoacetyl-CoA + H+ + NADH ⇌ (S)-3-Hydroxybutanoyl-CoA + NAD+  (cytosol)
   Genes: SMc02227

20. 3-hydroxyacyl-CoA dehydratase (3-hydroxybutanoyl-CoA), EC 4.2.1.17
   (S)-3-Hydroxybutanoyl-CoA ⇌ Crotonoyl-CoA + H2O  (cytosol)
   Genes: (SM_b20752) or (SM_b21633) or (SMa1408) or (SMc00976) or (SMc01153) or (SMc01669) or (SMc01806) or (SMc04398) or (SMc02227)

21. acyl-CoA dehydrogenase (butanoyl-CoA), EC 1.3.99.3
   Butanoyl-CoA + FAD ⇌ Crotonoyl-CoA + FADH2  (cytosol)
   Genes: SMc01639

22. acetyl-CoA C-acyltransferase (octanoyl-CoA), EC 2.3.1.16
   Acetyl-CoA + Octanoyl-CoA(n-C8:0CoA) ⇌ 3-Oxodecanoyl-CoA + CoA  (cytosol)
   Genes: SM_b20589

23. 3-hydroxyacyl-CoA dehydrogenase (3-oxodecanoyl-CoA), EC 1.1.1.35
   (S)-3-Hydroxydecanoyl-CoA + NAD+ ⇌ 3-Oxodecanoyl-CoA + H+ + NADH  (cytosol)
   Genes: SMc02227

24. acyl-CoA dehydrogenase (tetradecanoyl-CoA), EC 1.3.99.3
   FAD + Tetradecanoyl-CoA(n-C14:0CoA) ⇌ FADH2 + trans-Tetradec-2-enoyl-CoA  (cytosol)
   Genes: SMc01639

25. 3-hydroxyacyl-CoA dehydratase (3-hydroxytetradecanoyl-CoA), EC 4.2.1.17
   (S)-3-Hydroxytetradecanoyl-CoA ⇌ H2O + trans-Tetradec-2-enoyl-CoA  (cytosol)
   Genes: (SM_b20752) or (SM_b21633) or (SMa1408) or (SMc00976) or (SMc01153) or (SMc01669) or (SMc01806) or (SMc04398) or (SMc02227)

26. acyl-CoA dehydrogenase (octanoyl-CoA), EC 1.3.99.3
   FAD + Octanoyl-CoA(n-C8:0CoA) ⇌ FADH2 + trans-Oct-2-enoyl-CoA  (cytosol)
   Genes: SMc01639

27. 3-hydroxyacyl-CoA dehydratase (3-hydroxyoctanoyl-CoA), EC 4.2.1.17
   (S)-3-Hydroxyoctanoyl-CoA ⇌ H2O + trans-Oct-2-enoyl-CoA  (cytosol)
   Genes: (SM_b20752) or (SM_b21633) or (SMa1408) or (SMc00976) or (SMc01153) or (SMc01669) or (SMc01806) or (SMc04398) or (SMc02227)

28. acetyl-CoA C-acyltransferase (tetradecanoyl-CoA), EC 2.3.1.16
   Acetyl-CoA + Tetradecanoyl-CoA(n-C14:0CoA) ⇌ 3-Oxohexadecanoyl-CoA + CoA  (cytosol)
   Genes: SM_b20589

29. 3-hydroxyacyl-CoA dehydrogenase (3-oxohexadecanoyl-CoA), EC 1.1.1.35
   (S)-3-Hydroxyhexadecanoyl-CoA + NAD+ ⇌ 3-Oxohexadecanoyl-CoA + H+ + NADH  (cytosol)
   Genes: SMc02227

Genes: SMc02227, SMc02162, SMc01639, SM_b20752, SM_b21633, SMa1408, SMc00976, SMc01153, SMc01669, SMc01806, SMc04398, SM_b20589, SMa1450, SMc00262, SMc02228, SMc03879